progesterone biosynthesis (MetaCyc pathway; reactions matched in BKMS-react)

- steroid DELTA-isomerase (EC 5.3.3.1) [Homo sapiens HSD3B1, HSD3B2; Mus musculus Hsd3b1, Hsd3b2, Hsd3b3, Hsd3b6]: 5-Pregnene-3,20-dione = 4-Pregnene-3,20-dione
   note: natural substrates
   ids: MetaCyc RXN66-354; BRENDA BS1077
- 3beta-hydroxy-DELTA5-steroid dehydrogenase (EC 1.1.1.145) [Homo sapiens HSD3B1, HSD3B2; Mus musculus Hsd3b1, Hsd3b2, Hsd3b3, Hsd3b6]; 3(or 17)beta-hydroxysteroid dehydrogenase (EC 1.1.1.51) [Homo sapiens AKR1C1, AKR1C2, AKR1C4, HSD17B1; Mus musculus Hsd17b1]: pregnenolone + NAD+ = pregn-5-en-3,20-dione + NADH + H+
   note: natural substrates
   ids: MetaCyc RXN66-353; BRENDA BS257030_WOP
Gene names in square brackets are Swiss-Prot proteins with that EC number.